# C5a-C8y:O5a+*-*+C8y:C1a+N1b-C1a+N5x; C6a-C8y:O6a+*-*+C8y:C8y+O6a-C8y+O1a; N1b-N5x:*-*:C5a+C8y-C8y+C8y
KEGG reaction class RC01285 (atom-type changes at the reaction centre, the different atoms and the matched atoms)

Substrate-product pairs
* 2-Methylquinoline-3,4-diol / N-Acetylanthranilate

Reactions
* 2-Methylquinoline-3,4-diol + Oxygen <=> N-Acetylanthranilate + CO (R05155)
